Neostigmine
Dugesia japonica, Comparative Toxicogenomics Database, MeSH D009388

Effects on cell and tissue processes:
- Neostigmine results in decreased acetylcholinesterase activity (PMID 27990564)
